Ortholog: melanocortin 2 receptor
KEGG ortholog K04200
Symbol: MC2R

[Pathways]
- cAMP signaling pathway (map04024)
- Neuroactive ligand-receptor interaction (map04080)
- Hormone signaling (map04081)
- map04900 (map04900)
- Aldosterone synthesis and secretion (map04925)
- Cortisol synthesis and secretion (map04927)
- Cushing syndrome (map04934)

[Diseases]
- Adrenal carcinoma (H00033)
- Familial glucocorticoid deficiency (H00256)
- Bilateral macronodular adrenal hyperplasia (H02049)

[Functional classification]
- KEGG Orthology (KO) > Brite Hierarchies > Protein families: signaling and cellular processes > G protein-coupled receptors
- G protein-coupled receptors > Rhodopsin family > Peptide > Melanocortin

[Genes in model organisms]
- Homo sapiens (human): MC2R
- Mus musculus (house mouse): Mc2r
- Rattus norvegicus (rat): Mc2r
- Danio rerio (zebrafish): mc2r

[Cross-references]
- GO: 0004977
- TC: 9.A.14.2.4

[References]
- Mountjoy KG et al. The cloning of a family of genes that encode the melanocortin receptors. Science 257:1248-51 (1992) PMID:1325670
